IGLV2-23: pathway-derived functional interactions
Reactome functional interaction network. Organism: Homo sapiens.

IGLV2-23 acts on [catalysis, same complex, shared input] VAV2, VAV3.
IGLV2-23 acts on [catalysis] C2, C4A, C4B, GAB2, GRAP2, ITK, LAT, LAT2, LCP2, PRKCQ, RAC1, SHC1, TEC.
IGLV2-23 acts on and is acted on by [activation, catalysis, same complex, shared input] C1QA, C1QB, C1QC.
IGLV2-23 acts on and is acted on by [catalysis, same complex, shared input] BLNK, BTK, CD247, CD3G, CD79A, CD79B, FCGR1A, FCGR2A, FCGR3A, GRB2, IGHD, IGHG1, IGHG2, IGHG3, IGHG4, IGHM, IGHV, IGHV1-2, IGHV1-46, IGHV1-69, IGHV2-5, IGHV2-70, IGHV3-11, IGHV3-13, IGHV3-23, IGHV3-30, IGHV3-33, IGHV3-48, IGHV3-53, IGHV3-7, IGHV3-9, IGHV4-34, IGHV4-39, IGHV4-59, IGHV7-81, IGLC1, IGLC2, IGLC3, IGLC6, IGLC7, NCK1, PLCG1, PLCG2, SH3KBP1, SOS1, VAV1.
IGLV2-23 acts on and is acted on by [catalysis, shared input] IGKC, IGKV1-12, IGKV1-16, IGKV1-17, IGKV1-33, IGKV1-39, IGKV1-5, IGKV1D-12, IGKV1D-16, IGKV2-29, IGKV2-30, IGKV2D-28, IGKV2D-30, IGKV2D-40, IGKV3-11, IGKV3-15, IGKV3-20, IGKV3D-20, IGKV4-1, IGKV5-2, IGLV, IGLV1-40, IGLV1-44, IGLV1-47, IGLV1-51, IGLV2-11, IGLV2-14, IGLV2-8, IGLV3-1, IGLV3-19, IGLV3-21, IGLV3-25, IGLV3-27, IGLV6-57, IGLV7-43, V1-11, V1-13, V1-16, V1-20, V1-3, V1-5, V1-7, V1-9, V2-11, V2-15, V2-17, V2-19, V2-8, V3-2, V3-3, V3-4, V4-1, V4-2, V4-6, V5-1, V5-4, V5-6.
IGLV2-23 inhibits (-) and is acted on by [catalysis, inhibition, same complex] LYN.
IGLV2-23 inhibits (-) and is acted on by [catalysis, inhibition] BLK, FYN.
IGLV2-23 is acted on by [activation] CRP.
IGLV2-23 is acted on by [catalysis, inhibition, same complex, shared input] SYK.
IGLV2-23 is acted on by [catalysis] FGR, HCK, SRC, YES1.
IGLV2-23 is functionally linked, without direction, to [same complex, same reaction, shared input] CD22, PTPN6.
IGLV2-23 is functionally linked, without direction, to [same complex, shared input] CRK, DOCK1, ELMO1, ELMO2, FCAMR, FCER1A, FCER1G, FCGR2B, MS4A2, PIK3CA, PIK3CB, PIK3R1, PIK3R2, SERPING1.
IGLV2-23 is functionally linked, without direction, to [same complex] AMBP, C1R, C1S, IGHA1, IGHA2, IGHE, JCHAIN.
IGLV2-23 is functionally linked, without direction, to [shared input] ACTR2, ACTR3, ARPC1A, ARPC1B, ARPC2, ARPC3, ARPC4, ARPC5, MYH2, MYO1C.